Organism: Homo sapiens
Source: HTRIdb
Content: experimentally verified transcription factor binding to human genes, grouped by technique and paper

Chromatin Immunoprecipitation, PMID 17330845 (1):
MUC5AC

Transcription factor: ZFHX3 (zinc finger homeobox 3)
